Reaction: O-Acetyl-L-homoserine + Methanethiol <-> L-Methionine + Acetate (SABIO-RK)
Pathways: Cysteine and methionine metabolism; Metabolic pathways
KEGG Reaction: R00651